Causal activity model. Organism: Mus musculus.

1. activity of Fktn [mutant phenotype: PMID 19017726]
   is causally upstream of or within step 2 (glycoprotein biosynthetic process) [mutant phenotype: PMID 19017726]

2. glycoprotein biosynthetic process

3. activity of Fktn [mutant phenotype: PMID 19017726]
   is causally upstream of or within regulation of protein binding [mutant phenotype: PMID 19017726]

4. activity of Large1 [mutant phenotype: PMID 19017726]
   is causally upstream of or within gene expression [mutant phenotype: PMID 19017726]

5. activity of Large1 [mutant phenotype: PMID 19017726]
   is causally upstream of or within regulation of protein binding [mutant phenotype: PMID 19017726]
Other statements:
- Fktn
- Large1
- glycoprotein biosynthetic process
- molecular_function
- regulation of protein binding

Gene products: Fktn, Large1

Model: Large1 mouse PMID:19017726